An enzyme

Reaction:
ATP + an [amino-group carrier protein]-C-terminal-gamma-(L-glutamyl)-L-glutamate = ADP + an [amino-group carrier protein]-C-terminal-gamma-(5-phospho-L-glutamyl)-L-glutamate

Reactions in KEGG:
LysW-L-glutamate + ATP <=> LysW-L-glutamyl 5-phosphate + ADP (R10930)

Substrates:
ATP; [amino-group carrier protein]-C-terminal-gamma-(L-glutamyl)-L-glutamate

Products:
ADP; [amino-group carrier protein]-C-terminal-gamma-(5-phospho-L-glutamyl)-L-glutamate

Pathways:
Arginine biosynthesis (map00220)

Name of this enzyme: [amino-group carrier protein]-L-glutamate 6-kinase
EC 2.7.2.19
Class: Transferases > Transferring phosphorus-containing groups > Phosphotransferases with a carboxy group as acceptor
Systematic name: [amino-group carrier protein]-C-terminal-gamma-(L-glutamyl)-L-glutamine 5-O-kinase
Also called: lysZ (gene name)

Comment:
The enzyme participates in an L-arginine biosynthetic pathway in certain species of archaea. In some organisms the enzyme also catalyses the activity of EC 2.7.2.17, [amino-group carrier protein]-L-2-aminoadipate 6-kinase.

Orthologs:
[amino group carrier protein]-L-2-aminoadipate/L-glutamate 6-kinase (lysZ, argB, K05828)

History:
EC 2.7.2.19 created 2022

References:
Ouchi T et al. Lysine and arginine biosyntheses mediated by a common carrier protein in Sulfolobus. Nat Chem Biol 9:277-83 (2013) PMID:23434852
Yoshida A et al. Lysine Biosynthesis of Thermococcus kodakarensis with the Capacity to Function as an Ornithine Biosynthetic System. J Biol Chem 291:21630-21643 (2016) PMID:27566549
